Pathway figure: Oxidation of terfenadine to its active carboxylic acid metabolite fexofenadine, and inhibition of this pathway by inhibitors of CYP3A4
Paper: Role of Biotransformation in Drug-Induced Toxicity: Influence of Intra- and Inter-Species Differences in Drug Metabolism. Thomas A. Baillie, et al. Drug Metab Pharmacokinet. ;26(1):15-29. PMC4675351, F4
